Receptor: Il2rg+Il7r
Organism: Mus musculus

Ligands in cell-cell communication lists:
Il7 (Interleukin-7): listed by LIANA mouse consensus